CDP-diacylglycerol--glycerol-3-phosphate 3-phosphatidyltransferase, mitochondrial (gene PGS1, UniProt Q2KJ28, BMDBP00078) (part 8 of 16)

Organism: Bos taurus

Pathways
Cardiolipin Biosynthesis CL(18:1(11Z)/18:1(11Z)/22:5(7Z,10Z,13Z,16Z,19Z)/22:5(7Z,10Z,13Z,16Z,19Z)) (SMP0078792); Cardiolipin Biosynthesis CL(18:1(11Z)/18:1(11Z)/22:5(7Z,10Z,13Z,16Z,19Z)/22:6(4Z,7Z,10Z,13Z,16Z,19Z)) (SMP0078793); Cardiolipin Biosynthesis CL(18:1(11Z)/18:1(11Z)/22:6(4Z,7Z,10Z,13Z,16Z,19Z)/16:0) (SMP0078794); Cardiolipin Biosynthesis CL(18:1(11Z)/18:1(11Z)/22:6(4Z,7Z,10Z,13Z,16Z,19Z)/16:1(9Z)) (SMP0078795); Cardiolipin Biosynthesis CL(18:1(11Z)/18:1(11Z)/22:6(4Z,7Z,10Z,13Z,16Z,19Z)/18:0) (SMP0078796); Cardiolipin Biosynthesis CL(18:1(11Z)/18:1(11Z)/22:6(4Z,7Z,10Z,13Z,16Z,19Z)/18:1(11Z)) (SMP0078797); Cardiolipin Biosynthesis CL(18:1(11Z)/18:1(11Z)/22:6(4Z,7Z,10Z,13Z,16Z,19Z)/18:1(9Z)) (SMP0078798); Cardiolipin Biosynthesis CL(18:1(11Z)/18:1(11Z)/22:6(4Z,7Z,10Z,13Z,16Z,19Z)/18:2(9Z,12Z)) (SMP0078799); Cardiolipin Biosynthesis CL(18:1(11Z)/18:1(11Z)/22:6(4Z,7Z,10Z,13Z,16Z,19Z)/20:4(5Z,8Z,11Z,14Z)) (SMP0078800); Cardiolipin Biosynthesis CL(18:1(11Z)/18:1(11Z)/22:6(4Z,7Z,10Z,13Z,16Z,19Z)/22:5(4Z,7Z,10Z,13Z,16Z)) (SMP0078801); Cardiolipin Biosynthesis CL(18:1(11Z)/18:1(11Z)/22:6(4Z,7Z,10Z,13Z,16Z,19Z)/22:5(7Z,10Z,13Z,16Z,19Z)) (SMP0078802); Cardiolipin Biosynthesis CL(18:1(11Z)/18:1(11Z)/22:6(4Z,7Z,10Z,13Z,16Z,19Z)/22:6(4Z,7Z,10Z,13Z,16Z,19Z)) (SMP0078803); Cardiolipin Biosynthesis CL(18:1(11Z)/18:1(9Z)/18:1(11Z)/18:1(9Z)) (SMP0078804); Cardiolipin Biosynthesis CL(18:1(11Z)/18:1(9Z)/18:1(11Z)/18:2(9Z,12Z)) (SMP0078805); Cardiolipin Biosynthesis CL(18:1(11Z)/18:1(9Z)/18:1(11Z)/20:4(5Z,8Z,11Z,14Z)) (SMP0078806); Cardiolipin Biosynthesis CL(18:1(11Z)/18:1(9Z)/18:1(11Z)/22:5(4Z,7Z,10Z,13Z,16Z)) (SMP0078807); Cardiolipin Biosynthesis CL(18:1(11Z)/18:1(9Z)/18:1(11Z)/22:5(7Z,10Z,13Z,16Z,19Z)) (SMP0078808); Cardiolipin Biosynthesis CL(18:1(11Z)/18:1(9Z)/18:1(11Z)/22:6(4Z,7Z,10Z,13Z,16Z,19Z)) (SMP0078809); Cardiolipin Biosynthesis CL(18:1(11Z)/18:1(9Z)/18:1(9Z)/16:0) (SMP0078810); Cardiolipin Biosynthesis CL(18:1(11Z)/18:1(9Z)/18:1(9Z)/16:1(9Z)) (SMP0078811); Cardiolipin Biosynthesis CL(18:1(11Z)/18:1(9Z)/18:1(9Z)/18:0) (SMP0078812); Cardiolipin Biosynthesis CL(18:1(11Z)/18:1(9Z)/18:1(9Z)/18:1(11Z)) (SMP0078813); Cardiolipin Biosynthesis CL(18:1(11Z)/18:1(9Z)/18:1(9Z)/18:1(9Z)) (SMP0078814); Cardiolipin Biosynthesis CL(18:1(11Z)/18:1(9Z)/18:1(9Z)/18:2(9Z,12Z)) (SMP0078815); Cardiolipin Biosynthesis CL(18:1(11Z)/18:1(9Z)/18:1(9Z)/20:4(5Z,8Z,11Z,14Z)) (SMP0078816); Cardiolipin Biosynthesis CL(18:1(11Z)/18:1(9Z)/18:1(9Z)/22:5(4Z,7Z,10Z,13Z,16Z)) (SMP0078817); Cardiolipin Biosynthesis CL(18:1(11Z)/18:1(9Z)/18:1(9Z)/22:5(7Z,10Z,13Z,16Z,19Z)) (SMP0078818); Cardiolipin Biosynthesis CL(18:1(11Z)/18:1(9Z)/18:1(9Z)/22:6(4Z,7Z,10Z,13Z,16Z,19Z)) (SMP0078819); Cardiolipin Biosynthesis CL(18:1(11Z)/18:1(9Z)/18:2(9Z,12Z)/16:0) (SMP0078820); Cardiolipin Biosynthesis CL(18:1(11Z)/18:1(9Z)/18:2(9Z,12Z)/16:1(9Z)) (SMP0078821); Cardiolipin Biosynthesis CL(18:1(11Z)/18:1(9Z)/18:2(9Z,12Z)/18:0) (SMP0078822); Cardiolipin Biosynthesis CL(18:1(11Z)/18:1(9Z)/18:2(9Z,12Z)/18:1(11Z)) (SMP0078823); Cardiolipin Biosynthesis CL(18:1(11Z)/18:1(9Z)/18:2(9Z,12Z)/18:1(9Z)) (SMP0078824); Cardiolipin Biosynthesis CL(18:1(11Z)/18:1(9Z)/18:2(9Z,12Z)/18:2(9Z,12Z)) (SMP0078825); Cardiolipin Biosynthesis CL(18:1(11Z)/18:1(9Z)/18:2(9Z,12Z)/20:4(5Z,8Z,11Z,14Z)) (SMP0078826); Cardiolipin Biosynthesis CL(18:1(11Z)/18:1(9Z)/18:2(9Z,12Z)/22:5(4Z,7Z,10Z,13Z,16Z)) (SMP0078827); Cardiolipin Biosynthesis CL(18:1(11Z)/18:1(9Z)/18:2(9Z,12Z)/22:5(7Z,10Z,13Z,16Z,19Z)) (SMP0078828); Cardiolipin Biosynthesis CL(18:1(11Z)/18:1(9Z)/18:2(9Z,12Z)/22:6(4Z,7Z,10Z,13Z,16Z,19Z)) (SMP0078829); Cardiolipin Biosynthesis CL(18:1(11Z)/18:1(9Z)/20:4(5Z,8Z,11Z,14Z)/16:0) (SMP0078830); Cardiolipin Biosynthesis CL(18:1(11Z)/18:1(9Z)/20:4(5Z,8Z,11Z,14Z)/16:1(9Z)) (SMP0078831); Cardiolipin Biosynthesis CL(18:1(11Z)/18:1(9Z)/20:4(5Z,8Z,11Z,14Z)/18:0) (SMP0078832); Cardiolipin Biosynthesis CL(18:1(11Z)/18:1(9Z)/20:4(5Z,8Z,11Z,14Z)/18:1(11Z)) (SMP0078833); Cardiolipin Biosynthesis CL(18:1(11Z)/18:1(9Z)/20:4(5Z,8Z,11Z,14Z)/18:1(9Z)) (SMP0078834); Cardiolipin Biosynthesis CL(18:1(11Z)/18:1(9Z)/20:4(5Z,8Z,11Z,14Z)/18:2(9Z,12Z)) (SMP0078835); Cardiolipin Biosynthesis CL(18:1(11Z)/18:1(9Z)/20:4(5Z,8Z,11Z,14Z)/20:4(5Z,8Z,11Z,14Z)) (SMP0078836); Cardiolipin Biosynthesis CL(18:1(11Z)/18:1(9Z)/20:4(5Z,8Z,11Z,14Z)/22:5(4Z,7Z,10Z,13Z,16Z)) (SMP0078837); Cardiolipin Biosynthesis CL(18:1(11Z)/18:1(9Z)/20:4(5Z,8Z,11Z,14Z)/22:5(7Z,10Z,13Z,16Z,19Z)) (SMP0078838); Cardiolipin Biosynthesis CL(18:1(11Z)/18:1(9Z)/20:4(5Z,8Z,11Z,14Z)/22:6(4Z,7Z,10Z,13Z,16Z,19Z)) (SMP0078839); Cardiolipin Biosynthesis CL(18:1(11Z)/18:1(9Z)/22:5(4Z,7Z,10Z,13Z,16Z)/16:0) (SMP0078840); Cardiolipin Biosynthesis CL(18:1(11Z)/18:1(9Z)/22:5(4Z,7Z,10Z,13Z,16Z)/16:1(9Z)) (SMP0078841); Cardiolipin Biosynthesis CL(18:1(11Z)/18:1(9Z)/22:5(4Z,7Z,10Z,13Z,16Z)/18:0) (SMP0078842); Cardiolipin Biosynthesis CL(18:1(11Z)/18:1(9Z)/22:5(4Z,7Z,10Z,13Z,16Z)/18:1(11Z)) (SMP0078843); Cardiolipin Biosynthesis CL(18:1(11Z)/18:1(9Z)/22:5(4Z,7Z,10Z,13Z,16Z)/18:1(9Z)) (SMP0078844); Cardiolipin Biosynthesis CL(18:1(11Z)/18:1(9Z)/22:5(4Z,7Z,10Z,13Z,16Z)/18:2(9Z,12Z)) (SMP0078845); Cardiolipin Biosynthesis CL(18:1(11Z)/18:1(9Z)/22:5(4Z,7Z,10Z,13Z,16Z)/20:4(5Z,8Z,11Z,14Z)) (SMP0078846); Cardiolipin Biosynthesis CL(18:1(11Z)/18:1(9Z)/22:5(4Z,7Z,10Z,13Z,16Z)/22:5(4Z,7Z,10Z,13Z,16Z)) (SMP0078847); Cardiolipin Biosynthesis CL(18:1(11Z)/18:1(9Z)/22:5(4Z,7Z,10Z,13Z,16Z)/22:5(7Z,10Z,13Z,16Z,19Z)) (SMP0078848); Cardiolipin Biosynthesis CL(18:1(11Z)/18:1(9Z)/22:5(4Z,7Z,10Z,13Z,16Z)/22:6(4Z,7Z,10Z,13Z,16Z,19Z)) (SMP0078849); Cardiolipin Biosynthesis CL(18:1(11Z)/18:1(9Z)/22:5(7Z,10Z,13Z,16Z,19Z)/16:0) (SMP0078850); Cardiolipin Biosynthesis CL(18:1(11Z)/18:1(9Z)/22:5(7Z,10Z,13Z,16Z,19Z)/16:1(9Z)) (SMP0078851); Cardiolipin Biosynthesis CL(18:1(11Z)/18:1(9Z)/22:5(7Z,10Z,13Z,16Z,19Z)/18:0) (SMP0078852); Cardiolipin Biosynthesis CL(18:1(11Z)/18:1(9Z)/22:5(7Z,10Z,13Z,16Z,19Z)/18:1(11Z)) (SMP0078853); Cardiolipin Biosynthesis CL(18:1(11Z)/18:1(9Z)/22:5(7Z,10Z,13Z,16Z,19Z)/18:1(9Z)) (SMP0078854); Cardiolipin Biosynthesis CL(18:1(11Z)/18:1(9Z)/22:5(7Z,10Z,13Z,16Z,19Z)/18:2(9Z,12Z)) (SMP0078855); Cardiolipin Biosynthesis CL(18:1(11Z)/18:1(9Z)/22:5(7Z,10Z,13Z,16Z,19Z)/20:4(5Z,8Z,11Z,14Z)) (SMP0078856); Cardiolipin Biosynthesis CL(18:1(11Z)/18:1(9Z)/22:5(7Z,10Z,13Z,16Z,19Z)/22:5(4Z,7Z,10Z,13Z,16Z)) (SMP0078857); Cardiolipin Biosynthesis CL(18:1(11Z)/18:1(9Z)/22:5(7Z,10Z,13Z,16Z,19Z)/22:5(7Z,10Z,13Z,16Z,19Z)) (SMP0078858); Cardiolipin Biosynthesis CL(18:1(11Z)/18:1(9Z)/22:5(7Z,10Z,13Z,16Z,19Z)/22:6(4Z,7Z,10Z,13Z,16Z,19Z)) (SMP0078859); Cardiolipin Biosynthesis CL(18:1(11Z)/18:1(9Z)/22:6(4Z,7Z,10Z,13Z,16Z,19Z)/16:0) (SMP0078860); Cardiolipin Biosynthesis CL(18:1(11Z)/18:1(9Z)/22:6(4Z,7Z,10Z,13Z,16Z,19Z)/16:1(9Z)) (SMP0078861); Cardiolipin Biosynthesis CL(18:1(11Z)/18:1(9Z)/22:6(4Z,7Z,10Z,13Z,16Z,19Z)/18:0) (SMP0078862); Cardiolipin Biosynthesis CL(18:1(11Z)/18:1(9Z)/22:6(4Z,7Z,10Z,13Z,16Z,19Z)/18:1(11Z)) (SMP0078863); Cardiolipin Biosynthesis CL(18:1(11Z)/18:1(9Z)/22:6(4Z,7Z,10Z,13Z,16Z,19Z)/18:1(9Z)) (SMP0078864); Cardiolipin Biosynthesis CL(18:1(11Z)/18:1(9Z)/22:6(4Z,7Z,10Z,13Z,16Z,19Z)/18:2(9Z,12Z)) (SMP0078865); Cardiolipin Biosynthesis CL(18:1(11Z)/18:1(9Z)/22:6(4Z,7Z,10Z,13Z,16Z,19Z)/20:4(5Z,8Z,11Z,14Z)) (SMP0078866); Cardiolipin Biosynthesis CL(18:1(11Z)/18:1(9Z)/22:6(4Z,7Z,10Z,13Z,16Z,19Z)/22:5(4Z,7Z,10Z,13Z,16Z)) (SMP0078867); Cardiolipin Biosynthesis CL(18:1(11Z)/18:1(9Z)/22:6(4Z,7Z,10Z,13Z,16Z,19Z)/22:5(7Z,10Z,13Z,16Z,19Z)) (SMP0078868); Cardiolipin Biosynthesis CL(18:1(11Z)/18:1(9Z)/22:6(4Z,7Z,10Z,13Z,16Z,19Z)/22:6(4Z,7Z,10Z,13Z,16Z,19Z)) (SMP0078869); Cardiolipin Biosynthesis CL(18:1(11Z)/18:2(9Z,12Z)/18:1(11Z)/18:2(9Z,12Z)) (SMP0078870); Cardiolipin Biosynthesis CL(18:1(11Z)/18:2(9Z,12Z)/18:1(11Z)/20:4(5Z,8Z,11Z,14Z)) (SMP0078871); Cardiolipin Biosynthesis CL(18:1(11Z)/18:2(9Z,12Z)/18:1(11Z)/22:5(4Z,7Z,10Z,13Z,16Z)) (SMP0078872); Cardiolipin Biosynthesis CL(18:1(11Z)/18:2(9Z,12Z)/18:1(11Z)/22:5(7Z,10Z,13Z,16Z,19Z)) (SMP0078873); Cardiolipin Biosynthesis CL(18:1(11Z)/18:2(9Z,12Z)/18:1(11Z)/22:6(4Z,7Z,10Z,13Z,16Z,19Z)) (SMP0078874); Cardiolipin Biosynthesis CL(18:1(11Z)/18:2(9Z,12Z)/18:1(9Z)/16:0) (SMP0078875); Cardiolipin Biosynthesis CL(18:1(11Z)/18:2(9Z,12Z)/18:1(9Z)/16:1(9Z)) (SMP0078876); Cardiolipin Biosynthesis CL(18:1(11Z)/18:2(9Z,12Z)/18:1(9Z)/18:0) (SMP0078877); Cardiolipin Biosynthesis CL(18:1(11Z)/18:2(9Z,12Z)/18:1(9Z)/18:1(11Z)) (SMP0078878); Cardiolipin Biosynthesis CL(18:1(11Z)/18:2(9Z,12Z)/18:1(9Z)/18:1(9Z)) (SMP0078879); Cardiolipin Biosynthesis CL(18:1(11Z)/18:2(9Z,12Z)/18:1(9Z)/18:2(9Z,12Z)) (SMP0078880); Cardiolipin Biosynthesis CL(18:1(11Z)/18:2(9Z,12Z)/18:1(9Z)/20:4(5Z,8Z,11Z,14Z)) (SMP0078881); Cardiolipin Biosynthesis CL(18:1(11Z)/18:2(9Z,12Z)/18:1(9Z)/22:5(4Z,7Z,10Z,13Z,16Z)) (SMP0078882); Cardiolipin Biosynthesis CL(18:1(11Z)/18:2(9Z,12Z)/18:1(9Z)/22:5(7Z,10Z,13Z,16Z,19Z)) (SMP0078883); Cardiolipin Biosynthesis CL(18:1(11Z)/18:2(9Z,12Z)/18:1(9Z)/22:6(4Z,7Z,10Z,13Z,16Z,19Z)) (SMP0078884); Cardiolipin Biosynthesis CL(18:1(11Z)/18:2(9Z,12Z)/18:2(9Z,12Z)/16:0) (SMP0078885); Cardiolipin Biosynthesis CL(18:1(11Z)/18:2(9Z,12Z)/18:2(9Z,12Z)/16:1(9Z)) (SMP0078886); Cardiolipin Biosynthesis CL(18:1(11Z)/18:2(9Z,12Z)/18:2(9Z,12Z)/18:0) (SMP0078887); Cardiolipin Biosynthesis CL(18:1(11Z)/18:2(9Z,12Z)/18:2(9Z,12Z)/18:1(11Z)) (SMP0078888); Cardiolipin Biosynthesis CL(18:1(11Z)/18:2(9Z,12Z)/18:2(9Z,12Z)/18:1(9Z)) (SMP0078889); Cardiolipin Biosynthesis CL(18:1(11Z)/18:2(9Z,12Z)/18:2(9Z,12Z)/18:2(9Z,12Z)) (SMP0078890); Cardiolipin Biosynthesis CL(18:1(11Z)/18:2(9Z,12Z)/18:2(9Z,12Z)/20:4(5Z,8Z,11Z,14Z)) (SMP0078891); Cardiolipin Biosynthesis CL(18:1(11Z)/18:2(9Z,12Z)/18:2(9Z,12Z)/22:5(4Z,7Z,10Z,13Z,16Z)) (SMP0078892); Cardiolipin Biosynthesis CL(18:1(11Z)/18:2(9Z,12Z)/18:2(9Z,12Z)/22:5(7Z,10Z,13Z,16Z,19Z)) (SMP0078893); Cardiolipin Biosynthesis CL(18:1(11Z)/18:2(9Z,12Z)/18:2(9Z,12Z)/22:6(4Z,7Z,10Z,13Z,16Z,19Z)) (SMP0078894); Cardiolipin Biosynthesis CL(18:1(11Z)/18:2(9Z,12Z)/20:4(5Z,8Z,11Z,14Z)/18:1(11Z)) (SMP0078895); Cardiolipin Biosynthesis CL(18:1(11Z)/18:2(9Z,12Z)/20:4(5Z,8Z,11Z,14Z)/18:1(9Z)) (SMP0078896); Cardiolipin Biosynthesis CL(18:1(11Z)/18:2(9Z,12Z)/20:4(5Z,8Z,11Z,14Z)/18:2(9Z,12Z)) (SMP0078897); Cardiolipin Biosynthesis CL(18:1(11Z)/18:2(9Z,12Z)/20:4(5Z,8Z,11Z,14Z)/20:4(5Z,8Z,11Z,14Z)) (SMP0078898); Cardiolipin Biosynthesis CL(18:1(11Z)/18:2(9Z,12Z)/22:5(4Z,7Z,10Z,13Z,16Z)/18:1(11Z)) (SMP0078899); Cardiolipin Biosynthesis CL(18:1(11Z)/18:2(9Z,12Z)/22:5(4Z,7Z,10Z,13Z,16Z)/18:1(9Z)) (SMP0078900); Cardiolipin Biosynthesis CL(18:1(11Z)/18:2(9Z,12Z)/22:5(4Z,7Z,10Z,13Z,16Z)/18:2(9Z,12Z)) (SMP0078901); Cardiolipin Biosynthesis CL(18:1(11Z)/18:2(9Z,12Z)/22:5(4Z,7Z,10Z,13Z,16Z)/22:5(4Z,7Z,10Z,13Z,16Z)) (SMP0078902); Cardiolipin Biosynthesis CL(18:1(11Z)/18:2(9Z,12Z)/22:5(4Z,7Z,10Z,13Z,16Z)/22:5(7Z,10Z,13Z,16Z,19Z)) (SMP0078903); Cardiolipin Biosynthesis CL(18:1(11Z)/18:2(9Z,12Z)/22:5(7Z,10Z,13Z,16Z,19Z)/18:1(11Z)) (SMP0078904); Cardiolipin Biosynthesis CL(18:1(11Z)/18:2(9Z,12Z)/22:5(7Z,10Z,13Z,16Z,19Z)/18:1(9Z)) (SMP0078905); Cardiolipin Biosynthesis CL(18:1(11Z)/18:2(9Z,12Z)/22:5(7Z,10Z,13Z,16Z,19Z)/18:2(9Z,12Z)) (SMP0078906); Cardiolipin Biosynthesis CL(18:1(11Z)/18:2(9Z,12Z)/22:5(7Z,10Z,13Z,16Z,19Z)/22:5(4Z,7Z,10Z,13Z,16Z)) (SMP0078907); Cardiolipin Biosynthesis CL(18:1(11Z)/18:2(9Z,12Z)/22:5(7Z,10Z,13Z,16Z,19Z)/22:5(7Z,10Z,13Z,16Z,19Z)) (SMP0078908); Cardiolipin Biosynthesis CL(18:1(11Z)/18:2(9Z,12Z)/22:6(4Z,7Z,10Z,13Z,16Z,19Z)/18:1(11Z)) (SMP0078909); Cardiolipin Biosynthesis CL(18:1(11Z)/18:2(9Z,12Z)/22:6(4Z,7Z,10Z,13Z,16Z,19Z)/18:1(9Z)) (SMP0078910); Cardiolipin Biosynthesis CL(18:1(11Z)/18:2(9Z,12Z)/22:6(4Z,7Z,10Z,13Z,16Z,19Z)/18:2(9Z,12Z)) (SMP0078911); Cardiolipin Biosynthesis CL(18:1(11Z)/18:2(9Z,12Z)/22:6(4Z,7Z,10Z,13Z,16Z,19Z)/22:6(4Z,7Z,10Z,13Z,16Z,19Z)) (SMP0078912); Cardiolipin Biosynthesis CL(18:1(11Z)/20:4(5Z,8Z,11Z,14Z)/18:1(11Z)/20:4(5Z,8Z,11Z,14Z)) (SMP0078913); Cardiolipin Biosynthesis CL(18:1(11Z)/20:4(5Z,8Z,11Z,14Z)/18:1(11Z)/22:5(4Z,7Z,10Z,13Z,16Z)) (SMP0078914); Cardiolipin Biosynthesis CL(18:1(11Z)/20:4(5Z,8Z,11Z,14Z)/18:1(11Z)/22:5(7Z,10Z,13Z,16Z,19Z)) (SMP0078915); Cardiolipin Biosynthesis CL(18:1(11Z)/20:4(5Z,8Z,11Z,14Z)/18:1(11Z)/22:6(4Z,7Z,10Z,13Z,16Z,19Z)) (SMP0078916); Cardiolipin Biosynthesis CL(18:1(11Z)/20:4(5Z,8Z,11Z,14Z)/18:1(9Z)/16:0) (SMP0078917); Cardiolipin Biosynthesis CL(18:1(11Z)/20:4(5Z,8Z,11Z,14Z)/18:1(9Z)/16:1(9Z)) (SMP0078918); Cardiolipin Biosynthesis CL(18:1(11Z)/20:4(5Z,8Z,11Z,14Z)/18:1(9Z)/18:0) (SMP0078919); Cardiolipin Biosynthesis CL(18:1(11Z)/20:4(5Z,8Z,11Z,14Z)/18:1(9Z)/18:1(11Z)) (SMP0078920); Cardiolipin Biosynthesis CL(18:1(11Z)/20:4(5Z,8Z,11Z,14Z)/18:1(9Z)/18:1(9Z)) (SMP0078921); Cardiolipin Biosynthesis CL(18:1(11Z)/20:4(5Z,8Z,11Z,14Z)/18:1(9Z)/18:2(9Z,12Z)) (SMP0078922); Cardiolipin Biosynthesis CL(18:1(11Z)/20:4(5Z,8Z,11Z,14Z)/18:1(9Z)/20:4(5Z,8Z,11Z,14Z)) (SMP0078923); Cardiolipin Biosynthesis CL(18:1(11Z)/20:4(5Z,8Z,11Z,14Z)/18:1(9Z)/22:5(4Z,7Z,10Z,13Z,16Z)) (SMP0078924); Cardiolipin Biosynthesis CL(18:1(11Z)/20:4(5Z,8Z,11Z,14Z)/18:1(9Z)/22:5(7Z,10Z,13Z,16Z,19Z)) (SMP0078925); Cardiolipin Biosynthesis CL(18:1(11Z)/20:4(5Z,8Z,11Z,14Z)/18:1(9Z)/22:6(4Z,7Z,10Z,13Z,16Z,19Z)) (SMP0078926); Cardiolipin Biosynthesis CL(18:1(11Z)/20:4(5Z,8Z,11Z,14Z)/18:2(9Z,12Z)/18:1(11Z)) (SMP0078927); Cardiolipin Biosynthesis CL(18:1(11Z)/20:4(5Z,8Z,11Z,14Z)/18:2(9Z,12Z)/18:1(9Z)) (SMP0078928); Cardiolipin Biosynthesis CL(18:1(11Z)/20:4(5Z,8Z,11Z,14Z)/18:2(9Z,12Z)/18:2(9Z,12Z)) (SMP0078929); Cardiolipin Biosynthesis CL(18:1(11Z)/20:4(5Z,8Z,11Z,14Z)/18:2(9Z,12Z)/20:4(5Z,8Z,11Z,14Z)) (SMP0078930); Cardiolipin Biosynthesis CL(18:1(11Z)/20:4(5Z,8Z,11Z,14Z)/20:4(5Z,8Z,11Z,14Z)/16:0) (SMP0078931); Cardiolipin Biosynthesis CL(18:1(11Z)/20:4(5Z,8Z,11Z,14Z)/20:4(5Z,8Z,11Z,14Z)/16:1(9Z)) (SMP0078932); Cardiolipin Biosynthesis CL(18:1(11Z)/20:4(5Z,8Z,11Z,14Z)/20:4(5Z,8Z,11Z,14Z)/18:0) (SMP0078933); Cardiolipin Biosynthesis CL(18:1(11Z)/20:4(5Z,8Z,11Z,14Z)/20:4(5Z,8Z,11Z,14Z)/18:1(11Z)) (SMP0078934); Cardiolipin Biosynthesis CL(18:1(11Z)/20:4(5Z,8Z,11Z,14Z)/20:4(5Z,8Z,11Z,14Z)/18:1(9Z)) (SMP0078935); Cardiolipin Biosynthesis CL(18:1(11Z)/20:4(5Z,8Z,11Z,14Z)/20:4(5Z,8Z,11Z,14Z)/18:2(9Z,12Z)) (SMP0078936); Cardiolipin Biosynthesis CL(18:1(11Z)/20:4(5Z,8Z,11Z,14Z)/20:4(5Z,8Z,11Z,14Z)/20:4(5Z,8Z,11Z,14Z)) (SMP0078937); Cardiolipin Biosynthesis CL(18:1(11Z)/20:4(5Z,8Z,11Z,14Z)/20:4(5Z,8Z,11Z,14Z)/22:5(4Z,7Z,10Z,13Z,16Z)) (SMP0078938); Cardiolipin Biosynthesis CL(18:1(11Z)/20:4(5Z,8Z,11Z,14Z)/20:4(5Z,8Z,11Z,14Z)/22:5(7Z,10Z,13Z,16Z,19Z)) (SMP0078939); Cardiolipin Biosynthesis CL(18:1(11Z)/20:4(5Z,8Z,11Z,14Z)/20:4(5Z,8Z,11Z,14Z)/22:6(4Z,7Z,10Z,13Z,16Z,19Z)) (SMP0078940); Cardiolipin Biosynthesis CL(18:1(11Z)/20:4(5Z,8Z,11Z,14Z)/22:5(4Z,7Z,10Z,13Z,16Z)/18:1(11Z)) (SMP0078941); Cardiolipin Biosynthesis CL(18:1(11Z)/20:4(5Z,8Z,11Z,14Z)/22:5(4Z,7Z,10Z,13Z,16Z)/18:1(9Z)) (SMP0078942); Cardiolipin Biosynthesis CL(18:1(11Z)/20:4(5Z,8Z,11Z,14Z)/22:5(4Z,7Z,10Z,13Z,16Z)/20:4(5Z,8Z,11Z,14Z)) (SMP0078943); Cardiolipin Biosynthesis CL(18:1(11Z)/20:4(5Z,8Z,11Z,14Z)/22:5(4Z,7Z,10Z,13Z,16Z)/22:5(4Z,7Z,10Z,13Z,16Z)) (SMP0078944); Cardiolipin Biosynthesis CL(18:1(11Z)/20:4(5Z,8Z,11Z,14Z)/22:5(4Z,7Z,10Z,13Z,16Z)/22:5(7Z,10Z,13Z,16Z,19Z)) (SMP0078945); Cardiolipin Biosynthesis CL(18:1(11Z)/20:4(5Z,8Z,11Z,14Z)/22:5(7Z,10Z,13Z,16Z,19Z)/18:1(11Z)) (SMP0078946); Cardiolipin Biosynthesis CL(18:1(11Z)/20:4(5Z,8Z,11Z,14Z)/22:5(7Z,10Z,13Z,16Z,19Z)/18:1(9Z)) (SMP0078947); Cardiolipin Biosynthesis CL(18:1(11Z)/20:4(5Z,8Z,11Z,14Z)/22:5(7Z,10Z,13Z,16Z,19Z)/20:4(5Z,8Z,11Z,14Z)) (SMP0078948); Cardiolipin Biosynthesis CL(18:1(11Z)/20:4(5Z,8Z,11Z,14Z)/22:5(7Z,10Z,13Z,16Z,19Z)/22:5(4Z,7Z,10Z,13Z,16Z)) (SMP0078949); Cardiolipin Biosynthesis CL(18:1(11Z)/20:4(5Z,8Z,11Z,14Z)/22:5(7Z,10Z,13Z,16Z,19Z)/22:5(7Z,10Z,13Z,16Z,19Z)) (SMP0078950); Cardiolipin Biosynthesis CL(18:1(11Z)/20:4(5Z,8Z,11Z,14Z)/22:6(4Z,7Z,10Z,13Z,16Z,19Z)/18:1(11Z)) (SMP0078951); Cardiolipin Biosynthesis CL(18:1(11Z)/20:4(5Z,8Z,11Z,14Z)/22:6(4Z,7Z,10Z,13Z,16Z,19Z)/18:1(9Z)) (SMP0078952); Cardiolipin Biosynthesis CL(18:1(11Z)/20:4(5Z,8Z,11Z,14Z)/22:6(4Z,7Z,10Z,13Z,16Z,19Z)/20:4(5Z,8Z,11Z,14Z)) (SMP0078953); Cardiolipin Biosynthesis CL(18:1(11Z)/20:4(5Z,8Z,11Z,14Z)/22:6(4Z,7Z,10Z,13Z,16Z,19Z)/22:6(4Z,7Z,10Z,13Z,16Z,19Z)) (SMP0078954); Cardiolipin Biosynthesis CL(18:1(11Z)/22:5(4Z,7Z,10Z,13Z,16Z)/18:1(11Z)/22:5(4Z,7Z,10Z,13Z,16Z)) (SMP0078955); Cardiolipin Biosynthesis CL(18:1(11Z)/22:5(4Z,7Z,10Z,13Z,16Z)/18:1(11Z)/22:5(7Z,10Z,13Z,16Z,19Z)) (SMP0078956); Cardiolipin Biosynthesis CL(18:1(11Z)/22:5(4Z,7Z,10Z,13Z,16Z)/18:1(11Z)/22:6(4Z,7Z,10Z,13Z,16Z,19Z)) (SMP0078957); Cardiolipin Biosynthesis CL(18:1(11Z)/22:5(4Z,7Z,10Z,13Z,16Z)/18:1(9Z)/16:0) (SMP0078958); Cardiolipin Biosynthesis CL(18:1(11Z)/22:5(4Z,7Z,10Z,13Z,16Z)/18:1(9Z)/16:1(9Z)) (SMP0078959); Cardiolipin Biosynthesis CL(18:1(11Z)/22:5(4Z,7Z,10Z,13Z,16Z)/18:1(9Z)/18:0) (SMP0078960); Cardiolipin Biosynthesis CL(18:1(11Z)/22:5(4Z,7Z,10Z,13Z,16Z)/18:1(9Z)/18:1(11Z)) (SMP0078961); Cardiolipin Biosynthesis CL(18:1(11Z)/22:5(4Z,7Z,10Z,13Z,16Z)/18:1(9Z)/18:1(9Z)) (SMP0078962); Cardiolipin Biosynthesis CL(18:1(11Z)/22:5(4Z,7Z,10Z,13Z,16Z)/18:1(9Z)/18:2(9Z,12Z)) (SMP0078963); Cardiolipin Biosynthesis CL(18:1(11Z)/22:5(4Z,7Z,10Z,13Z,16Z)/18:1(9Z)/20:4(5Z,8Z,11Z,14Z)) (SMP0078964); Cardiolipin Biosynthesis CL(18:1(11Z)/22:5(4Z,7Z,10Z,13Z,16Z)/18:1(9Z)/22:5(4Z,7Z,10Z,13Z,16Z)) (SMP0078965); Cardiolipin Biosynthesis CL(18:1(11Z)/22:5(4Z,7Z,10Z,13Z,16Z)/18:1(9Z)/22:5(7Z,10Z,13Z,16Z,19Z)) (SMP0078966); Cardiolipin Biosynthesis CL(18:1(11Z)/22:5(4Z,7Z,10Z,13Z,16Z)/18:1(9Z)/22:6(4Z,7Z,10Z,13Z,16Z,19Z)) (SMP0078967); Cardiolipin Biosynthesis CL(18:1(11Z)/22:5(4Z,7Z,10Z,13Z,16Z)/18:2(9Z,12Z)/18:1(11Z)) (SMP0078968); Cardiolipin Biosynthesis CL(18:1(11Z)/22:5(4Z,7Z,10Z,13Z,16Z)/18:2(9Z,12Z)/18:1(9Z)) (SMP0078969); Cardiolipin Biosynthesis CL(18:1(11Z)/22:5(4Z,7Z,10Z,13Z,16Z)/18:2(9Z,12Z)/18:2(9Z,12Z)) (SMP0078970); Cardiolipin Biosynthesis CL(18:1(11Z)/22:5(4Z,7Z,10Z,13Z,16Z)/18:2(9Z,12Z)/22:5(4Z,7Z,10Z,13Z,16Z)) (SMP0078971); Cardiolipin Biosynthesis CL(18:1(11Z)/22:5(4Z,7Z,10Z,13Z,16Z)/18:2(9Z,12Z)/22:5(7Z,10Z,13Z,16Z,19Z)) (SMP0078972); Cardiolipin Biosynthesis CL(18:1(11Z)/22:5(4Z,7Z,10Z,13Z,16Z)/20:4(5Z,8Z,11Z,14Z)/18:1(11Z)) (SMP0078973); Cardiolipin Biosynthesis CL(18:1(11Z)/22:5(4Z,7Z,10Z,13Z,16Z)/20:4(5Z,8Z,11Z,14Z)/18:1(9Z)) (SMP0078974); Cardiolipin Biosynthesis CL(18:1(11Z)/22:5(4Z,7Z,10Z,13Z,16Z)/20:4(5Z,8Z,11Z,14Z)/20:4(5Z,8Z,11Z,14Z)) (SMP0078975); Cardiolipin Biosynthesis CL(18:1(11Z)/22:5(4Z,7Z,10Z,13Z,16Z)/20:4(5Z,8Z,11Z,14Z)/22:5(4Z,7Z,10Z,13Z,16Z)) (SMP0078976); Cardiolipin Biosynthesis CL(18:1(11Z)/22:5(4Z,7Z,10Z,13Z,16Z)/20:4(5Z,8Z,11Z,14Z)/22:5(7Z,10Z,13Z,16Z,19Z)) (SMP0078977); Cardiolipin Biosynthesis CL(18:1(11Z)/22:5(4Z,7Z,10Z,13Z,16Z)/22:5(4Z,7Z,10Z,13Z,16Z)/16:0) (SMP0078978); Cardiolipin Biosynthesis CL(18:1(11Z)/22:5(4Z,7Z,10Z,13Z,16Z)/22:5(4Z,7Z,10Z,13Z,16Z)/16:1(9Z)) (SMP0078979); Cardiolipin Biosynthesis CL(18:1(11Z)/22:5(4Z,7Z,10Z,13Z,16Z)/22:5(4Z,7Z,10Z,13Z,16Z)/18:0) (SMP0078980); Cardiolipin Biosynthesis CL(18:1(11Z)/22:5(4Z,7Z,10Z,13Z,16Z)/22:5(4Z,7Z,10Z,13Z,16Z)/18:1(11Z)) (SMP0078981); Cardiolipin Biosynthesis CL(18:1(11Z)/22:5(4Z,7Z,10Z,13Z,16Z)/22:5(4Z,7Z,10Z,13Z,16Z)/18:1(9Z)) (SMP0078982); Cardiolipin Biosynthesis CL(18:1(11Z)/22:5(4Z,7Z,10Z,13Z,16Z)/22:5(4Z,7Z,10Z,13Z,16Z)/18:2(9Z,12Z)) (SMP0078983); Cardiolipin Biosynthesis CL(18:1(11Z)/22:5(4Z,7Z,10Z,13Z,16Z)/22:5(4Z,7Z,10Z,13Z,16Z)/20:4(5Z,8Z,11Z,14Z)) (SMP0078984); Cardiolipin Biosynthesis CL(18:1(11Z)/22:5(4Z,7Z,10Z,13Z,16Z)/22:5(4Z,7Z,10Z,13Z,16Z)/22:5(4Z,7Z,10Z,13Z,16Z)) (SMP0078985); Cardiolipin Biosynthesis CL(18:1(11Z)/22:5(4Z,7Z,10Z,13Z,16Z)/22:5(4Z,7Z,10Z,13Z,16Z)/22:5(7Z,10Z,13Z,16Z,19Z)) (SMP0078986); Cardiolipin Biosynthesis CL(18:1(11Z)/22:5(4Z,7Z,10Z,13Z,16Z)/22:5(4Z,7Z,10Z,13Z,16Z)/22:6(4Z,7Z,10Z,13Z,16Z,19Z)) (SMP0078987); Cardiolipin Biosynthesis CL(18:1(11Z)/22:5(4Z,7Z,10Z,13Z,16Z)/22:5(7Z,10Z,13Z,16Z,19Z)/16:0) (SMP0078988); Cardiolipin Biosynthesis CL(18:1(11Z)/22:5(4Z,7Z,10Z,13Z,16Z)/22:5(7Z,10Z,13Z,16Z,19Z)/16:1(9Z)) (SMP0078989); Cardiolipin Biosynthesis CL(18:1(11Z)/22:5(4Z,7Z,10Z,13Z,16Z)/22:5(7Z,10Z,13Z,16Z,19Z)/18:0) (SMP0078990); Cardiolipin Biosynthesis CL(18:1(11Z)/22:5(4Z,7Z,10Z,13Z,16Z)/22:5(7Z,10Z,13Z,16Z,19Z)/18:1(11Z)) (SMP0078991)